EC 3.5.2.6: beta-lactamase (BRENDA) (part 40 of 44)
Reaction: A beta-lactam + H2O = a substituted beta-amino acid

Cloning (continued):
- expression in Escherichia coli; Shewanella algae, Janthinobacterium lividum, Fusobacterium nucleatum, Photobacterium phosphoreum, Pseudomonas aeruginosa, Serratia marcescens, Citrobacter koseri, Yersinia ruckeri, Shewanella livingstonensis, Shewanella frigidimarina, Pseudomonas putida, Aeromonas enteropelogenes, plasmid pBC, Pseudomonas luteola, Bacillus licheniformis, Serratia fonticola, Klebsiella pneumoniae, Acinetobacter bereziniae, Sulfurisphaera tokodaii [Heritier 2004, Docquier 2004, Voha 2006, Lin 2005, Jin 2004, Petrella 2006, Mammeri 2006, Kong 2005, Poirel 2005b, Yamaguchi 2005, Poirel 2006, De Luca 2010, Papp-Wallace 2010, Doublet 2010, Risso 2009, Borgianni 2011, Fonseca 2011, Lee 2011, Bonnin 2012, Griffin 2011, Shimada 2010, Hanes 2011]
- expression of CMY-1 in Escherichia coli; Klebsiella pneumoniae [Lee 2004]
- expression of CMY-10 in Escherichia coli; Klebsiella pneumoniae [Lee 2004]
- expression of wild-type and mutant enzymes in Escherichia coli; Stenotrophomonas maltophilia [Garrity 2004]
- expression of wild-type and mutant R234K in Escherichia coli BL21(DE3); Pseudomonas aeruginosa [Lim 2001]
- expression of wild-type and mutants in Escherichia coli DH10B; Klebsiella pneumoniae [Pagan-Rodriguez 2004]
- gene blaACT-12, DNA and amino acid sequence determination and analysis, phylogenetic analysis; Enterobacter cloacae [Porres-Osante 2015]
- gene blaACT-14, DNA and amino acid sequence determination and analysis, phylogenetic analysis; Enterobacter cloacae [Porres-Osante 2015]
- gene blaACT-15, DNA and amino acid sequence determination and analysis, phylogenetic analysis; Enterobacter cloacae [Porres-Osante 2015]
- gene blaACT-17, DNA and amino acid sequence determination and analysis, phylogenetic analysis; Enterobacter cloacae [Porres-Osante 2015]
- gene blaACT-18, DNA and amino acid sequence determination and analysis, phylogenetic analysis; Enterobacter cloacae [Porres-Osante 2015]
- gene blaACT-19, DNA and amino acid sequence determination and analysis, phylogenetic analysis; Enterobacter cloacae [Porres-Osante 2015]
- gene blaACT-22, DNA and amino acid sequence determination and analysis, phylogenetic analysis; Enterobacter cloacae [Porres-Osante 2015]
- gene blaC, DNA and amino acid sequence determination and analysis, recombinant expression of His6-tagged wild-type and mutant enzymes in Escherichia coli strain BL21(DE3); Mycobacterium tuberculosis [Hazra 2014]
- gene blaCMY-65, DNA and amino acid sequence determination and analysis, phylogenetic analysis; Citrobacter freundii [Porres-Osante 2015]
- gene blaCMY-67, DNA and amino acid sequence determination and analysis, phylogenetic analysis; Citrobacter freundii [Porres-Osante 2015]
- gene blaCMY-68, DNA and amino acid sequence determination and analysis, phylogenetic analysis; Citrobacter freundii [Porres-Osante 2015]
- gene blaCMY-70, DNA and amino acid sequence determination and analysis, phylogenetic analysis; Citrobacter braakii [Porres-Osante 2015]
- gene blaCMY-71, DNA and amino acid sequence determination and analysis, phylogenetic analysis; Citrobacter freundii [Porres-Osante 2015]
- gene blaCMY-74, DNA and amino acid sequence determination and analysis, phylogenetic analysis; Citrobacter braakii [Porres-Osante 2015]
- gene blaCMY-83, DNA and amino acid sequence determination and analysis, phylogenetic analysis; Citrobacter braakii [Porres-Osante 2015]
- gene blaCMY-93, DNA and amino acid sequence determination and analysis, phylogenetic analysis; Citrobacter freundii [Porres-Osante 2015]
- gene blaCTX-M-14, extended-spectrum beta-lactamases (ESBL), genotyping; Klebsiella pneumoniae, Escherichia coli [Li 2015]
- gene blaCTX-M-15, extended-spectrum beta-lactamases (ESBL), genotyping; Escherichia coli, Klebsiella pneumoniae [Li 2015]
- gene blaCTX-M-27, extended-spectrum beta-lactamases (ESBL), genotyping; Escherichia coli [Li 2015]
- gene blaCTX-M-55, extended-spectrum beta-lactamases (ESBL), genotyping; Escherichia coli [Li 2015]
- gene blaFOX-4, recombinant expression in Escherichia coli strain BL21(DE3); Escherichia coli [Papp-Wallace 2014]
- gene blaIMP, screening clinical of isolates by PCR, overview; Pseudomonas aeruginosa [Miyajima 2008]
- gene blaIMP-1, quantitative expression analysis in 124 different strains, among metallo-beta-lactamase-producing Gram-negative rods in Japan, 84.45% are blaIMP-1 or blaIMP-2; Pseudomonas aeruginosa [Motoshima 2008]
- gene blaIMP-10, DNA and amino acid sequence determination and analysis, promoter analysis, overexpression of metallo-beta-lactamase IMP-10 by the strong promoter of gene blaIMP-10 in Pseudomonas aeruginosa strain KG2505, overview. Genetic structure of the class 1 integron carrying the blaIMP-10 cassette, overview; Pseudomonas aeruginosa [Takeda 2008]
- gene blaIMP-15, the blaIMP-15 gene cassette is inserted in a plasmid-borne integron with a unique array of gene cassettes and named In95, genotyping for beta-lactamase genes in human isolates from a hospital in Mexico, overview. Genetic structure in strain 4677, overview, transformations of plasmid preparations of strains 4677 and 4663 by electroporation into Escherichia coli strain DH10B and Pseudomonas aeruginosa strain PU21; Pseudomonas aeruginosa [Garza-Ramos 2008]
- gene blaIMP-2, recombinant expression in Escherichia coli strain HB101 harboring pBC SK(+); Acinetobacter baumannii [Yamaguchi 2015]
- gene blaKPC-2, recombinant expression of His-tagged enzyme in Escherichia coli strain BL21(DE3); Klebsiella pneumoniae [Khan 2014]
- gene blaNDM-1, genotyping, recombinant N-terminally His6-tagged enzyme expression in Escherichia coli strain BL21(DE3); Klebsiella pneumoniae [Makena 2015]
- gene blaNDM-10, genotyping, recombinant expression of N-terminally His6-tagged enzyme in Escherichia coli strain BL21(DE3); Klebsiella pneumoniae [Makena 2015]
- gene blaNDM-12, genotyping, recombinant expression of N-terminally His6-tagged enzyme in Escherichia coli strain BL21(DE3); Escherichia coli [Makena 2015]
- gene blaNDM-2, genotyping, recombinant expression of His6-tagged enzyme in Escherichia coli strain BL21(DE3); Acinetobacter baumannii [Makena 2015]
- gene blaNDM-3, genotyping, recombinant expression of N-terminally His6-tagged enzyme in Escherichia coli strain BL21(DE3); Escherichia coli [Makena 2015]
- gene blaNDM-4, genotyping, recombinant expression of N-terminally His6-tagged enzyme in Escherichia coli strain BL21(DE3); Escherichia coli [Makena 2015]
- gene blaNDM-5, genotyping, recombinant expression of N-terminally His6-tagged enzyme in Escherichia coli strain BL21(DE3); Escherichia coli [Makena 2015]
- gene blaNDM-6, genotyping, recombinant expression of N-terminally His6-tagged enzyme in Escherichia coli strain BL21(DE3); Escherichia coli [Makena 2015]
- gene blaNDM-7, genotyping, recombinant expression of N-terminally His6-tagged enzyme in Escherichia coli strain BL21(DE3); Escherichia coli [Makena 2015]
- gene blaNDM-7, recombinant expression of N-terminally His6-tagged wild-type and mutant enzymes in Escherichia coli strains BL21(DE3) and CS109, subcloning in Escherichia coli strain XL-1 Blue. Host Escherichia coli strain CS109 harbouring cloned blaNDM-7 displays a resistant status with over 60fold increased resistance compared to control strain CS109 for all penicillins, cephalosporin and carbapenems tested; Klebsiella pneumoniae [Kumar 2019]
- gene blaNDM-8, genotyping, recombinant expression of N-terminally His6-tagged enzyme in Escherichia coli strain BL21(DE3); Escherichia coli [Makena 2015]
- gene blaNDM-9, genotyping, recombinant expression of N-terminally His6-tagged enzyme in Escherichia coli strain BL21(DE3); Klebsiella pneumoniae [Makena 2015]
- gene blaOXA-1, recombinant expression in Escerichia coli strain BL21(DE3); Escherichia coli [Che 2014]
- gene blaSHV-14, recombinant expression of N-terminally His6-tagged wild-type and mutant enzymes in Escherichia coli strains BL21(DE3) and CS109. On expression, the clone of wild-type SHV-14 aggravates the resistance of host by 60-500 folds against penicillin and cephalosporin groups of antibiotics, while the expression of mutated enzymes (especially E164A) substantially reduces the resistance level as compared to the wild-type, and the results are in synchrony with the estimated enzymatic efficiencies of wild-type and mutated proteins; Klebsiella pneumoniae [Kumar 2018]
- gene blaTEM-1, recombinant expression of His-tagged wild-type and mutant enzymes in Escherichia coli strain BL21(DE3); Escherichia coli [Avci 2016]
- gene blaVIM, genotyping for beta-lactamase genes in human isolates from a hospital in Mexico, overview. Genetic structure in strain 4677, overview, transformations of plasmid preparations of strains 4677 and 4663 by electroporation into Escherichia coli strain DH10B and Pseudomonas aeruginosa strain PU21; Pseudomonas aeruginosa [Garza-Ramos 2008]
- gene blaVIM-2, recombinant Co2+-enzyme expression in Escherichia coli strain BL21(DE3) in in minimal medium; Pseudomonas aeruginosa [Aitha 2014]
- gene blaVIM-7, located on a plasmid (p07-406), DNA and amino acid sequence determination and analysis; Pseudomonas aeruginosa [Li 2008]
- gene estSRT1, recombinant expression of His-tagged enzyme in Escherichia coli strain B834 (DE3) as selenomethionyl-EstSTR1; uncultured bacterium [Cha 2016]
- gene MAB_2875; Mycobacteroides abscessus [Dubee 2015]
- gene macQ, DNA and amino acid sequence determination and analysis, sequence comparisons and phylogenetic analysis and tree, recombinant expression of His-tagged enzyme in Escherichia coli strain Origami 2(DE3). Recombinant plasmid (pMQ28) confers 2 to 16fold higher MIC values toward all six beta-lactam antibiotics in Escherichia coli Origami 2(DE3) than the strain with a control vector. This indicates that MacQ confers multiple beta-lactam antibiotic resistance on a host strain by hydrolyzing beta-lactam antibiotics; Acidovorax sp. MR-S7 [Kusada 2017]
- gene MSMEG_4455, DNA and amino acid sequence determination and analysis, recombinant ectopic expression of wild-type and mutant enzymes in beta-lactamase-deficient Escherichia coli mutant strain AM1OC-1, recombinant expression of His-tagged wild-type and mutant enzymes in Escherichia coli strain BL21(DE3); Mycolicibacterium smegmatis [Bansal 2017]
- gene OXA24, recombinant expression in Escerichia coli strain BL21(DE3); Acinetobacter baumannii [Che 2014]
- gene oxa40, DNA and amino acid sequence determination and analysis, the gene is encoded on a plasmid; Pseudomonas aeruginosa [Sevillano 2008]
- gene SMB-1, recombinant expression of Hhis-tagged enzyme in Escherichia coli strain BL21(DE3)pLysS; Serratia marcescens [Wachino 2012]
- genes blaOXA-10, blaVIM-2, blaPSE-I, blaOXA-4, blaOXA-17, blaOXA-30, DNA and amino acid sequence determination and analysis, genotyping in human isolates and correlation of amikain resistance, overview; Pseudomonas aeruginosa [Kim 2008]
- genes blaPER-1 and blaVIM-2, DNA and amino acid sequence determination and analysis; Pseudomonas aeruginosa [Yakupogullari 2008]
- genes blaVIM and blaIMP, DNA and amino acid sequence determination and analysis, overview; Pseudomonas aeruginosa [Samuelsen 2008a]
- genes blaVIM1 and blaVIM-13, genetic structure and genotyping, VIM-13 is harbored in a class 1 integron, along with an A108T variant of the aminoglycoside-modifying enzyme encoding gene aacA4, which confers resistance to gentamicin and tobramycin; Pseudomonas aeruginosa [Juan 2008]
- genotyping and identification of beta-lactamase by PCR amplification followed by sequencing of bla genes; Pseudomonas aeruginosa [David 2008]
- genotyping and phenotyping of Escherichia coli strains with beta-lactamase activity in faeces from ducks; Escherichia coli [Banerjee 2019]
- genotyping and phenotyping of Klebsiella strains with beta-lactamase activity in faeces from ducks; Klebsiella pneumoniae [Banerjee 2019]
- genotyping and phenotyping of Salmonella strains with beta-lactamase activity in faeces from ducks; Salmonella sp. [Banerjee 2019]
- genotyping and screening of clinical isolates from human patients, sequencing of gene bla-VIM in MBl variant VIM-2, random amplified polymorphic DNA, RAPD, types, overview; Pseudomonas aeruginosa [Pena 2008]
- genotyping of IMP-9 MBL variants in Pseudomonas aeruginosa patient isolates with multi-drug resistance phenotype, overview; Pseudomonas aeruginosa [Chao 2008]
- identification of SHV-type extended spectrum beta-lactamase genes in Pseudomonas aeruginosa by PCR-restriction fragment length polymorphism and insertion site restriction-PCR, genotyping, overview; Pseudomonas aeruginosa [Kalai Blagui 2008a]
- macrorestriction profiling of chromosomal DNA from 30 isolates and identification of two different clonal lineages, named cluster A, serotype O11, and cluster B, serotype O12, that produce VIM-1 and VIM-2 MBLs, respectively. The VIM-2-producing isolates from Italy carried identical, or very similar, allelic forms of the oprD gene, harbour a common class 1 integron, belong to the same multilocus sequence type, and show macrorestriction profiles that are related to those of the MBL-negative French strains, overview; Pseudomonas aeruginosa [Edalucci 2008]
- Mox-1 is a unique plasmid-mediated class C beta-lactamase, recombinant expression of His-tagged enzyme in Escherichia coli BL21(DE3)/pLysS; Klebsiella pneumoniae [Oguri 2014]
- overexpression in Escherichia coli; Shigella sonnei [Nagano 2009]
- overexpression of VIM-2 in Escherichia coli strain BL21(DE3); Pseudomonas aeruginosa [Garcia-Saez 2008]
- plasmid pET28b is transformed into Escherichia coli BL21(DE3); Mycobacterium tuberculosis [Wang 2006]
- pMB19-2 plasmid, expression in Escherichia coli; Morganella morganii subsp. morganii [Power 2006]
- recombinant expression in Escherichia coli strain BL21(DE3); Salmonella enterica [Ruggiero 2014]
- recombinant overexpression in Escherichia coli strain BL21(DE3); Pseudomonas otitidis [Borgianni 2015]
- screening for genes blaIMP-1, blaVIM and blaVIM-2 in clinical human isolates from a university hospital in Sichuan, China, genotyping and antimicrobial susceptibility, overview; Pseudomonas aeruginosa [Cheng 2008]
- subcloning; Escherichia coli [Ledent 1993]
- the ECA2849 ORF is cloned and expressed in recombinant Escherichia coli strain; Pectobacterium carotovorum [Stoczko 2008]

References:
[Ledent 1993] Ledent, P.; Raquet, X.; Joris, B.; Van Beeumen, J.; Frere, J.M. A comparative study of beta-lactamases (1993), Biochem. J., 292, 439-443.
[Lim 2001] Lim, D.; Sanschagrin, F.; Passmore, L.; De Castro, L.; Levesque, R.C.; Strynadka, N.C. Insights into the molecular basis for the carbenicillinase activity of PSE-4 beta-lactamase from crystallographic and kinetic studies (2001), Biochemistry, 40, 395-402.
[Pagan-Rodriguez 2004] Pagan-Rodriguez, D.; Zhou, X.; Simmons, R.; Bethel, C.R.; Hujer, A.M.; Helfand, M.S.; Jin, Z.; Guo, B.; Anderson, V.E.; Ng, L.M.; Bonomo, R.A. Tazobactam inactivation of SHV-1 and the inhibitor-resistant Ser130 -->Gly SHV-1 beta-lactamase: insights into the mechanism of inhibition (2004), J. Biol. Chem., 279, 19494-19501.
[Garrity 2004] Garrity, J.D.; Carenbauer, A.L.; Herron, L.R.; Crowder, M.W. Metal binding Asp-120 in metallo-beta-lactamase L1 from Stenotrophomonas maltophilia plays a crucial role in catalysis (2004), J. Biol. Chem., 279, 920-927.
[Lee 2004] Lee, S.J.; Kim, J.Y.; Jung, H.I.; Suh, P.G.; Lee, H.S.; Lee, S.H.; Cha, S.S. Crystallization and preliminary X-ray crystallographic analyses of CMY-1 and CMY-10, plasmidic class C beta-lactamases with extended substrate spectrum (2004), Acta Crystallogr. Sect. D, 60, 382-384.
[Heritier 2004] Heritier, C.; Poirel, L.; Nordmann, P. Genetic and biochemical characterization of a chromosome-encoded carbapenem-hydrolyzing ambler class D beta-lactamase from Shewanella algae (2004), Antimicrob. Agents Chemother., 48, 1670-1675.
[Docquier 2004] Docquier, J.D.; Lopizzo, T.; Liberatori, S.; Prenna, M.; Thaller, M.C.; Frere, J.M.; Rossolini, G.M. Biochemical characterization of the THIN-B metallo-beta-lactamase of Janthinobacterium lividum (2004), Antimicrob. Agents Chemother., 48, 4778-4783.
[Voha 2006] Voha, C.; Docquier, J.D.; Rossolini, G.M.; Fosse, T. Genetic and biochemical characterization of FUS-1 (OXA-85), a narrow-spectrum class D beta-lactamase from Fusobacterium nucleatum subsp. polymorphum (2006), Antimicrob. Agents Chemother., 50, 2673-2679.
[Wang 2006] Wang, F.; Cassidy, C.; Sacchettini, J.C. Crystal structure and activity studies of the Mycobacterium tuberculosis beta-lactamase reveal its critical role in resistance to beta-lactam antibiotics (2006), Antimicrob. Agents Chemother., 50, 2762-2771.
[Power 2006] Power, P.; Galleni, M.; Ayala, J.A.; Gutkind, G. Biochemical and molecular characterization of three new variants of AmpC beta-lactamases from Morganella morganii (2006), Antimicrob. Agents Chemother., 50, 962-967.
[Lin 2005] Lin, J.W.; Weng, S.F.; Chao, Y.F.; Chung, Y.T. Characteristic analysis of the ampC gene encoding beta-lactamase from Photobacterium phosphoreum (2005), Biochem. Biophys. Res. Commun., 326, 539-547.
[Jin 2004] Jin, W.; Arakawa, Y.; Yasuzawa, H.; Taki, T.; Hashiguchi, R.; Mitsutani, K.; Shoga, A.; Yamaguchi, Y.; Kurosaki, H.; Shibata, N.; Ohta, M.; Goto, M. Comparative study of the inhibition of metallo-beta-lactamases (IMP-1 and VIM-2) by thiol compounds that contain a hydrophobic group (2004), Biol. Pharm. Bull., 27, 851-856.
[Petrella 2006] Petrella, S.; Renard, M.; Ziental-Gelus, N.; Clermont, D.; Jarlier, V.; Sougakoff, W. Characterization of the chromosomal class A beta-lactamase CKO from Citrobacter koseri (2006), FEMS Microbiol. Lett., 254, 285-292.
[Mammeri 2006] Mammeri, H.; Poirel, L.; Nazik, H.; Nordmann, P. Cloning and functional characterization of the ambler class C beta-lactamase of Yersinia ruckeri (2006), FEMS Microbiol. Lett., 257, 57-62.
[Kong 2005] Kong, K.F.; Jayawardena, S.R.; Del Puerto, A.; Wiehlmann, L.; Laabs, U.; Tuemmler, B.; Mathee, K. Characterization of poxB, a chromosomal-encoded Pseudomonas aeruginosa oxacillinase (2005), Gene, 358, 82-92.
[Poirel 2005b] Poirel, L.; Heritier, C.; Nordmann, P. Genetic and biochemical characterization of the chromosome-encoded class B beta-lactamases from Shewanella livingstonensis (SLB-1) and Shewanella frigidimarina (SFB-1) (2005), J. Antimicrob. Chemother., 55, 680-685.
[Yamaguchi 2005] Yamaguchi, Y.; Kuroki, T.; Yasuzawa, H.; Higashi, T.; Jin, W.; Kawanami, A.; Yamagata, Y.; Arakawa, Y.; Goto, M.; Kurosaki, H. Probing the role of Asp-120(81) of metallo-beta-lactamase (IMP-1) by site-directed mutagenesis, kinetic studies, and X-ray crystallography (2005), J. Biol. Chem., 280, 20824-20832.
[Poirel 2006] Poirel, L.; Cabanne, L.; Collet, L.; Nordmann, P. Class II transposon-borne structure harboring metallo-beta-lactamase gene blaVIM-2 in Pseudomonas putida. (2006), Antimicrob. Agents Chemother., 50, 2889-2891.
[Garza-Ramos 2008] Garza-Ramos, U.; Morfin-Otero, R.; Sader, H.S.; Jones, R.N.; Hernández, E.; Rodriguez-Noriega, E.; Sanchez, A.; Carrillo, B.; Esparza-Ahumada, S.; Silva-Sanchez, J. Metallo-beta-lactamase gene bla(IMP-15) in a class 1 integron, In95, from Pseudomonas aeruginosa clinical isolates from a hospital in Mexico (2008), Antimicrob. Agents Chemother., 52, 2943-2946.
[Li 2008] Li, H.; Toleman, M.A.; Bennett, P.M.; Jones, R.N.; Walsh, T.R. Complete Sequence of p07-406, a 24,179-base-pair plasmid harboring the blaVIM-7 metallo-beta-lactamase gene in a Pseudomonas aeruginosa isolate from the United States (2008), Antimicrob. Agents Chemother., 52, 3099-3105.
[Juan 2008] Juan, C.; Beceiro, A.; Gutiérrez, O.; Albertí, S.; Garau, M.; Pérez, J.L.; Bou, G.; Oliver, A. Characterization of the new metallo-beta-lactamase VIM-13 and its integron-borne gene from a Pseudomonas aeruginosa clinical isolate in Spain (2008), Antimicrob. Agents Chemother., 52, 3589-3596.
[Takeda 2008] Takeda, S.; Nakai, T.; Ikeda, F.; Hatano, K. Overproduction of a metallo-beta-lactamase by a strong promoter causes high-level imipenem resistance in a clinical isolate of Pseudomonas aeruginosa (2008), Chemotherapy, 54, 181-187.
[Edalucci 2008] Edalucci, E.; Spinelli, R.; Dolzani, L.; Riccio, M.L.; Dubois, V.; Tonin, E.A.; Rossolini, G.M.; Lagatolla, C. Acquisition of different carbapenem resistance mechanisms by an epidemic clonal lineage of Pseudomonas aeruginosa (2008), Clin. Microbiol. Infect., 14, 88-90.
[Motoshima 2008] Motoshima, M.; Yanagihara, K.; Yamamoto, K.; Morinaga, Y.; Matsuda, J.; Sugahara, K.; Hirakata, Y.; Yamada, Y.; Kohno, S.; Kamihira, S. Quantitative detection of metallo-beta-lactamase of blaIMP-cluster-producing Pseudomonas aeruginosa by real-time polymerase chain reaction with melting curve analysis for rapid diagnosis and treatment of nosocomial infection (2008), Diagn. Microbiol. Infect. Dis., 61, 222-226.
[Pena 2008] Pena, A.; Donato, A.M.; Alves, A.F.; Leitใo, R.; Cardoso, O.M. Detection of Pseudomonas aeruginosa producing metallo-beta-lactamase VIM-2 in a central hospital from Portugal (2008), Eur. J. Clin. Microbiol. Infect. Dis., 27, 1269-1271.
[Chao 2008] Chao, Z.; Xiao-Feng, W.; Dan-Hong, S.; Jin-Ping, Y.; Nan-Shan, Z. Outbreak of Pseudomonas aeruginosa producing IMP-9-type metallo-beta-lactamase in Guangzhou, China (2008), Int. J. Antimicrob. Agents, 32, 363-365.
[Miyajima 2008] Miyajima, Y.; Hiramatsu, K.; Mizukami, E.; Morinaga, R.; Ishii, H.; Shirai, R.; Kishi, K.; Tokimatsu, I.; Saikawa, T.; Kadota, J. In vitro and in vivo potency of polymyxin B against IMP-type metallo-beta-lactamase-producing Pseudomonas aeruginosa (2008), Int. J. Antimicrob. Agents, 32, 437-440.
[Yakupogullari 2008] Yakupogullari, Y.; Poirel, L.; Bernabeu, S.; Kizirgil, A.; Nordmann, P. Multidrug-resistant Pseudomonas aeruginosa isolate co-expressing extended-spectrum beta-lactamase PER-1 and metallo-beta-lactamase VIM-2 from Turkey (2008), J. Antimicrob. Chemother., 61, 221-222.
[Samuelsen 2008a] Samuelsen, O.; Buar๘, L.; Giske, C.G.; Simonsen, G.S.; Aasnaes, B.; Sundsfjord, A. Evaluation of phenotypic tests for the detection of metallo-beta-lactamase-producing Pseudomonas aeruginosa in a low prevalence country (2008), J. Antimicrob. Chemother., 61, 827-830.
[Kim 2008] Kim, J.Y.; Park, Y.J.; Kwon, H.J.; Han, K.; Kang, M.W.; Woo, G.J. Occurrence and mechanisms of amikacin resistance and its association with beta-lactamases in Pseudomonas aeruginosa: a Korean nationwide study (2008), J. Antimicrob. Chemother., 62, 479-483.
[Cheng 2008] Cheng, X.; Wang, P.; Wang, Y.; Zhang, H.; Tao, C.; Yang, W.; Liu, M.; Jia, W. Identification and distribution of the clinical isolates of imipenem-resistant Pseudomonas aeruginosa carrying metallo-beta-lactamase and/or class 1 integron genes (2008), J. Huazhong Univ. Sci. Technol. Med. Sci., 28, 235-238.
[Garcia-Saez 2008] Garcia-Saez, I.; Docquier, J.D.; Rossolini, G.M.; Dideberg, O. The three-dimensional structure of VIM-2, a Zn-beta-lactamase from Pseudomonas aeruginosa in its reduced and oxidised form (2008), J. Mol. Biol., 375, 604-611.
[David 2008] David, M.; Lemeland, J.F.; Boyer, S. Emergence of extended-spectrum beta-lactamases in Pseudomonas aeruginosa: about 24 cases at Rouen university hospital (2008), Pathol. Biol., 56, 429-434.
[Kalai Blagui 2008a] Kalai Blagui, S.; Achour, W.; Abdeladhim, A.; Ben Hassen, A. Identification of SHV-type extended spectrum beta-lactamase genes in Pseudomonas aeruginosa by PCR-restriction fragment length polymorphism and insertion site restriction-PCR. (2008), Pathol. Biol., 57, 420-424.
[Sevillano 2008] Sevillano, E.; Gallego, L.; Garcํa-Lobo, J.M. First detection of the OXA-40 carbapenemase in P. aeruginosa isolates, located on a plasmid also found in A. baumannii (2008), Pathol. Biol., 57, 493-495.
[Stoczko 2008] Stoczko, M.; Frere, J.; Rossolini, G.M.; Docquier, J. Functional diversity among metallo-beta -lactamases: characterization of the CAR-1 enzyme of Erwinia carotovora (2008), Antimicrob. Agents Chemother., 52, 2473-2479.
[Nagano 2009] Nagano, Y.; Nagano, N.; Wachino, J.; Ishikawa, K.; Arakawa, Y. Novel chimeric beta -lactamase CTX-M-64, a hybrid of CTX-M-15-like and CTX-M-14 beta -lactamases, found in a Shigella sonnei strain resistant to various oxyimino-cephalosporins, including ceftazidime (2009), Antimicrob. Agents Chemother., 53, 69-74.
[De Luca 2010] De Luca, F.; Giraud-Morin, C.; Rossolini, G.M.; Docquier, J.D.; Fosse, T. Genetic and biochemical characterization of TRU-1, the endogenous class C beta-lactamase from Aeromonas enteropelogenes (2010), Antimicrob. Agents Chemother., 54, 1547-1554.
[Papp-Wallace 2010] Papp-Wallace, K.M.; Taracila, M.; Hornick, J.M.; Hujer, A.M.; Hujer, K.M.; Distler, A.M.; Endimiani, A.; Bonomo, R.A. Substrate selectivity and a novel role in inhibitor discrimination by residue 237 in the KPC-2 beta-lactamase (2010), Antimicrob. Agents Chemother., 54, 2867-2877.
[Doublet 2010] Doublet, B.; Robin, F.; Casin, I.; Fabre, L.; Le Fleche, A.; Bonnet, R.; Weill, F.X. Molecular and biochemical characterization of the natural chromosome-encoded class A beta-lactamase from Pseudomonas luteola (2010), Antimicrob. Agents Chemother., 54, 45-51.
[Risso 2009] Risso, V.A.; Primo, M.E.; Ermacora, M.R. Re-engineering a beta-lactamase using prototype peptides from a library of local structural motifs (2009), Protein Sci., 18, 440-449.
[Borgianni 2011] Borgianni, L.; Prandi, S.; Salden, L.; Santella, G.; Hanson, N.D.; Rossolini, G.M.; Docquier, J.D. Genetic context and biochemical characterization of the IMP-18 metallo-beta-lactamase identified in a Pseudomonas aeruginosa isolate from the United States (2011), Antimicrob. Agents Chemother., 55, 140-145.
[Fonseca 2011] Fonseca, F.; Arthur, C.J.; Bromley, E.H.; Samyn, B.; Moerman, P.; Saavedra, M.J.; Correia, A.; Spencer, J. Biochemical characterization of Sfh-I, a subclass B2 metallo-beta-lactamase from Serratia fonticola UTAD54 (2011), Antimicrob. Agents Chemother., 55, 5392-5395.
[Lee 2011] Lee, K.; Yum, J.H.; Yong, D.; Jeong, S.H.; Rossolini, G.M.; Docquier, J.D.; Chong, Y. Biochemical characterization of the TEM-107 extended-spectrum beta-lactamase in a Klebsiella pneumoniae isolate from South Korea (2011), Antimicrob. Agents Chemother., 55, 5930-5932.
[Bonnin 2012] Bonnin, R.A.; Ocampo-Sosa, A.A.; Poirel, L.; Guet-Revillet, H.; Nordmann, P. Biochemical and genetic characterization of carbapenem-hydrolyzing beta-lactamase OXA-229 from Acinetobacter bereziniae (2012), Antimicrob. Agents Chemother., 56, 3923-3927.
[Griffin 2011] Griffin, D.H.; Richmond, T.K.; Sanchez, C.; Moller, A.J.; Breece, R.M.; Tierney, D.L.; Bennett, B.; Crowder, M.W. Structural and kinetic studies on metallo-beta-lactamase IMP-1 (2011), Biochemistry, 50, 9125-9134.
[Shimada 2010] Shimada, A.; Ishikawa, H.; Nakagawa, N.; Kuramitsu, S.; Masui, R. The first crystal structure of an archaeal metallo-beta-lactamase superfamily protein; ST1585 from Sulfolobus tokodaii (2010), Proteins Struct. Funct. Bioinform., 78, 2399-2402.
[Hanes 2011] Hanes, M.; Reynolds, K.; Mcnamara, C.; Ghosh, P.; Bonomo, R.; Kirsch, J.; Handel, T. Specificity and cooperativity at beta-lactamase position 104 in TEM-1/BLIP and SHV-1/BLIP interactions (2011), Proteins Struct. Funct. Bioinform., 79, 1267-1276.
[Wachino 2012] Wachino, J.; Yamaguchi, Y.; Mori, S.; Yamagata, Y.; Arakawa, Y.; Shibayama, K. Crystallization and preliminary X-ray analysis of the subclass B3 metallo-beta-lactamase SMB-1 that confers carbapenem resistance (2012), Acta Crystallogr. Sect. F, 68, 343-346.
[Oguri 2014] Oguri, T.; Furuyama, T.; Okuno, T.; Ishii, Y.; Tateda, K.; Bonomo, R.A.; Shimizu-Ibuka, A. Crystal structure of Mox-1, a unique plasmid-mediated class C beta-lactamase with hydrolytic activity towards moxalactam (2014), Antimicrob. Agents Chemother., 58, 3914-3920.
[Ruggiero 2014] Ruggiero, M.; Kerff, F.; Herman, R.; Sapunaric, F.; Galleni, M.; Gutkind, G.; Charlier, P.; Sauvage, E.; Power, P. Crystal structure of the extended-spectrum beta-lactamase PER-2 and insights into the role of specific residues in the interaction with beta-lactams and beta-lactamase inhibitors (2014), Antimicrob. Agents Chemother., 58, 5994-6002.
[Borgianni 2015] Borgianni, L.; De Luca, F.; Thaller, M.C.; Chong, Y.; Rossolini, G.M.; Docquier, J.D. Biochemical characterization of the POM-1 metallo-beta-lactamase from Pseudomonas otitidis (2015), Antimicrob. Agents Chemother., 59, 1755-1758.
[Hazra 2014] Hazra, S.; Xu, H.; Blanchard, J.S. Tebipenem, a new carbapenem antibiotic, is a slow substrate that inhibits the beta-lactamase from Mycobacterium tuberculosis (2014), Biochemistry, 53, 3671-3678.
[Aitha 2014] Aitha, M.; Marts, A.R.; Bergstrom, A.; Moeller, A.J.; Moritz, L.; Turner, L.; Nix, J.C.; Bonomo, R.A.; Page, R.C.; Tierney, D.L.; Crowder, M.W. Biochemical, mechanistic, and spectroscopic characterization of metallo-beta-lactamase VIM-2 (2014), Biochemistry, 53, 7321-7331.
[Yamaguchi 2015] Yamaguchi, Y.; Matsueda, S.; Matsunaga, K.; Takashio, N.; Toma-Fukai, S.; Yamagata, Y.; Shibata, N.; Wachino, J.; Shibayama, K.; Arakawa, Y.; Kurosaki, H. Crystal structure of IMP-2 metallo-beta-lactamase from Acinetobacter spp.: comparison of active-site loop structures between IMP-1 and IMP-2 (2015), Biol. Pharm. Bull., 38, 96-101.
[Papp-Wallace 2014] Papp-Wallace, K.M.; Mallo, S.; Bethel, C.R.; Taracila, M.A.; Hujer, A.M.; Fernandez, A.; Gatta, J.A.; Smith, K.M.; Xu, Y.; Page, M.G.; Desarbre, E.; Bou, G.; Bonomo, R.A. A kinetic analysis of the inhibition of FOX-4 beta-lactamase, a plasmid-mediated AmpC cephalosporinase, by monocyclic beta-lactams and carbapenems (2014), J. Antimicrob. Chemother., 69, 682-690.
[Dubee 2015] Dubee, V.; Bernut, A.; Cortes, M.; Lesne, T.; Dorchene, D.; Lefebvre, A.L.; Hugonnet, J.E.; Gutmann, L.; Mainardi, J.L.; Herrmann, J.L.; Gaillard, J.L.; Kremer, L.; Arthur, M. beta-Lactamase inhibition by avibactam in Mycobacterium abscessus (2015), J. Antimicrob. Chemother., 70, 1051-1058.
[Makena 2015] Makena, A.; Brem, J.; Pfeffer, I.; Geffen, R.E.; Wilkins, S.E.; Tarhonskaya, H.; Flashman, E.; Phee, L.M.; Wareham, D.W.; Schofield, C.J. Biochemical characterization of New Delhi metallo-beta-lactamase variants reveals differences in protein stability (2015), J. Antimicrob. Chemother., 70, 463-469.
[Che 2014] Che, T.; Bethel, C.R.; Pusztai-Carey, M.; Bonomo, R.A.; Carey, P.R. The different inhibition mechanisms of OXA-1 and OXA-24 beta-lactamases are determined by the stability of active site carboxylated lysine (2014), J. Biol. Chem., 289, 6152-6164.
[Khan 2014] Khan, A.; Faheem, M.; Danishuddin, M.; Khan, A.U. Evaluation of inhibitory action of novel non beta-lactam inhibitor against Klebsiella pneumoniae carbapenemase (KPC-2) (2014), PLoS ONE, 9, e108246.
[Cha 2016] Cha, S.S.; An, Y.J. Crystal structure of EstSRT1, a family VIII carboxylesterase displaying hydrolytic activity toward oxyimino cephalosporins (2016), Biochem. Biophys. Res. Commun., 478, 818-824 .
[Kusada 2017] Kusada, H.; Tamaki, H.; Kamagata, Y.; Hanada, S.; Kimura, N. A novel quorum-quenching N-acylhomoserine lactone acylase from Acidovorax sp. strain MR-S7 mediates antibiotic resistance (2017), Appl. Environ. Microbiol., 83, e00080-17 .
[Kumar 2018] Kumar, G.; Biswal, S.; Nathan, S.; Ghosh, A.S. Glutamate residues at positions 162 and 164 influence the beta-lactamase activity of SHV-14 obtained from Klebsiella pneumoniae (2018), FEMS Microbiol. Lett., 365, fnx259 .
[Kumar 2019] Kumar, G.; Issa, B.; Biswal, S.; Jain, D.; Bhattacharjee, A.; Ghosh, A.S. Glutamic acid at position 152 and serine at position 191 are the key residues required for the metallo-beta-lactamase activity of NDM-7 (2019), Int. J. Antimicrob. Agents, 55, 105824 .
[Avci 2016] Avci, F.G.; Altinisik, F.E.; Vardar Ulu, D.; Ozkirimli Olmez, E.; Sariyar Akbulut, B. An evolutionarily conserved allosteric site modulates beta-lactamase activity (2016), J. Enzyme Inhib. Med. Chem., 31, 33-40 .
[Li 2015] Li, S.; Zhu, Z.C.; Wang, L.; Zhou, Y.F.; Tang, Y.J.; Miao, Z.M. Prevalence and characterization of extended-spectrum beta-lactamase-producing Enterobacteriaceae in spring waters (2015), Lett. Appl. Microbiol., 61, 544-548 .
[Banerjee 2019] Banerjee, A.; Bardhan, R.; Chowdhury, M.; Joardar, S.N.; Isore, D.P.; Batabyal, K.; Dey, S.; Sar, T.K.; Bandyopadhyay, S.; Dutta, T.K.; Samanta, I. Characterization of beta-lactamase and biofilm producing Enterobacteriaceae isolated from organized and backyard farm ducks (2019), Lett. Appl. Microbiol., 69, 110-115 .
[Porres-Osante 2015] Porres-Osante, N.; Saenz, Y.; Somalo, S.; Torres, C. Characterization of beta-lactamases in faecal Enterobacteriaceae recovered from healthy humans in Spain focusing on AmpC polymorphisms (2015), Microb. Ecol., 70, 132-140 .
[Bansal 2017] Bansal, A.; Kar, D.; Pandey, S.D.; Matcha, A.; Kumar, N.G.; Nathan, S.; Ghosh, A.S. A tyrosine residue along with a glutamic acid of the omega-like loop governs the beta-lactamase activity of MSMEG_4455 in Mycobacterium smegmatis (2017), Protein J., 36, 220-227 .